Automatic matches of the figure's words to Homo sapiens gene names (unchecked): DNA2, FEN1, PCNA, RNASEH1, LIG1
Automatic matches of the figure's words to Mus musculus gene names (unchecked): Dna2, Fen1, Pcna, Mcm2, Mcm6, Rpa3, Rfc1, Rnaseh1, Lig1

Caption: Polymerase-related genes identified using Kyoto Encyclopedia of Genes and Genomes (KEGG) pathway analysis. DNA replication of genes related to protein functions and genes related to transcription are shown. Circles indicate genes with amino acid changes. We did not observe any amino acid changes or gene mutations in topoisomerase genes. However, it is possible that common mutations were removed in MOLT-3/IDR and MOLT-3 cells. Adapted from [].
Paper: Analysis of Candidate Idarubicin Drug Resistance Genes in MOLT-3 Cells Using Exome Nuclear DNA. Tomoyoshi Komiyama, et al. Genes (Basel). 2018 Aug;9(8):390. PMC6116115, F2
Pathway figure: Polymerase-related genes identified using Kyoto Encyclopedia of Genes and Genomes (KEGG) pathway analysis
